Pathway: glycerol degradation via glycerol kinase pathway
Organism: Chloroflexus aurantiacus (strain ATCC 29364 / DSM 637 / Y-400-fl)

Class: Polyol metabolism

Sub-pathway: sn-glycerol 3-phosphate from glycerol
Step 1 of 1: Glycerol kinase, gene glpK (Chy400_3552), UniProt B9LD34, EC 2.7.1.30
  glycerol + ATP = sn-glycerol 3-phosphate + ADP + H(+) [RHEA:21644]
  Regulation: Inhibited by fructose 1,6-bisphosphate (FBP).
  Evidence for the pathway: by sequence model
